Pathway figure: Microbial-host meta-organismal pathway linking dietary metabolism, gut microbiota, and cardio-renal disease progression
Paper: Dietary metabolism, the gut microbiome, and heart failure. W. H. Wilson Tang, et al. Nat Rev Cardiol. ;16(3):137-154. PMC6377322, F1
Automatic matches of the figure's words to Homo sapiens gene names (unchecked): ATIC, CMKLR1, FZD4, NMUR1, LPAR3, LGR6, MRGPRX3, MRGPRX4, GPR151, OXER1, GPRC6A, MRGPRX1, VN1R17P, GPR166P, GRM1, GRM2, GRM3, GRM4, GRM5, GRM6, GRM7, GRM8, CASR, GABBR1, GABBR2, GPR156, GPR158, GPR179, GPRC5A, GPRC5B, GPRC5C, GPRC5D, CIART

Caption: Legend: Poor cardiac output in heart failure results in intestinal ischemia, edema, and inflammation which leads to a “leaky” intestinal barrier. This allows for increased passage of inflammatory bacterial products to enter the bloodstream causing chronic low-grade inflammation. Furthermore, this alters the intestinal environment and impacts both the normal microbial community which resides in the gut and subsequently, the metabolic products from these bacteria. The metabolic pathways include fermentation of indigestible fiber to short chain fatty acids which have protective properties reducing inflammation and improving vascular tone. Dietary sources including choline, phosphatidylcholine, l-carnitine and other methylamine-containing nutrients provide substrates for microbiota mediated production of trimethylamine (TMA). TMA then enters the portal circulation and is converted by the hepatic host flavin-containing monooxygenase (FMO) family of enzymes to trimethylamine n-oxide (TMAO). TMAO can promote the development of atherogenesis, thrombosis, kidney disease, and heart failure. Additionally, the bacterial transformation of bile acids can result in altered bile acid profiles which then can affect systemic inflammatory and fibrotic processes. Collectively, these processes can influence the individual susceptibility, severity of heart failure.
